Pioglitazone (part 1 of 2)
Rattus norvegicus, Comparative Toxicogenomics Database, MeSH D000077205

Pioglitazone results in increased expression of mRNA:
- Cyp2b1, Cyp3a23-3a1, Hmox1, Por (PMID 16597547)
- Cd36 (PMID 16484506)
- Fos (PMID 11687581)
- Nphs1 (PMID 16687628)

Pioglitazone affects the expression of protein:
- Crp, Il6, Pparg, Rela, Tnf (PMID 28744220)

Pioglitazone results in increased expression of protein:
- Ace2 (PMID 24114819)
- Lep (PMID 15655531)
- Nphs1 (PMID 16687628)

Pioglitazone results in decreased expression of mRNA:
- Hif3a, Ppargc1a (PMID 22456468)

Pioglitazone affects the expression of mRNA:
- Pparg, Rela (PMID 28744220)

Pioglitazone results in decreased expression of protein:
- Ptgs2 (PMID 16386242)
- Vegfa (PMID 22456468)

Pioglitazone results in increased secretion of protein:
- Ace2 (PMID 24114819)

Pioglitazone results in decreased activity of protein:
- Acsl4 (PMID 11319222)

Pioglitazone results in increased activity of protein:
- Pparg (PMID 19439812)

Interactions in context:
- Pioglitazone inhibits the reaction [Streptozocin results in increased expression of ACE mRNA] (PMID 16979161)
- Pioglitazone inhibits the reaction [Streptozocin results in increased expression of ACE protein] (PMID 16979161)
- Pioglitazone affects the reaction [Carbon Tetrachloride results in increased expression of ACTA2 protein] (PMID 16484506)
- Pioglitazone inhibits the reaction [Dietary Fats results in decreased expression of ADIPOQ protein] (PMID 24622831)
- Pioglitazone inhibits the reaction [Fructose results in decreased secretion of ADIPOQ protein] (PMID 25679220)
- Pioglitazone inhibits the reaction [Fructose results in increased expression of AGER protein] (PMID 25679220)
- Pioglitazone inhibits the reaction [AGT protein results in increased expression of KLF5 mRNA] (PMID 25874449)
- Pioglitazone inhibits the reaction [AGT protein results in increased expression of KLF5 protein] (PMID 25874449)
- Pioglitazone inhibits the reaction [Fructose results in increased phosphorylation of ASK1 protein] (PMID 37186242)
- [naringin co-treated with Pioglitazone] inhibits the reaction [Quinolinic Acid results in increased expression of BAX mRNA] (PMID 30130594)
- Pioglitazone inhibits the reaction [Quinolinic Acid results in increased expression of BAX mRNA] (PMID 30130594)
- [naringin co-treated with Pioglitazone] inhibits the reaction [Quinolinic Acid results in decreased expression of BCL2 mRNA] (PMID 30130594)
- Pioglitazone inhibits the reaction [Quinolinic Acid results in decreased expression of BCL2 mRNA] (PMID 30130594)
- [Fenofibrate co-treated with Pioglitazone] inhibits the reaction [Doxorubicin results in increased expression of CASP3 protein] (PMID 36988379)
- [naringin co-treated with Pioglitazone] inhibits the reaction [Quinolinic Acid results in increased expression of CASP3 mRNA] (PMID 30130594)
- Pioglitazone inhibits the reaction [Doxorubicin results in increased expression of CASP3 protein] (PMID 36988379)
- Pioglitazone inhibits the reaction [Quinolinic Acid results in increased expression of CASP3 mRNA] (PMID 30130594)
- bisphenol A diglycidyl ether inhibits the reaction [Pioglitazone inhibits the reaction [Quinolinic Acid results in decreased activity of CAT protein]] (PMID 20450929)
- Pioglitazone inhibits the reaction [Quinolinic Acid results in decreased activity of CAT protein] (PMID 20450929)
- Pioglitazone inhibits the reaction [[Streptozocin co-treated with Dietary Fats] results in decreased activity of CAT protein] (PMID 27350165)
- Pioglitazone inhibits the reaction [[Streptozocin co-treated with Niacinamide] results in decreased activity of CAT protein] (PMID 29247773)
- Pioglitazone inhibits the reaction [Streptozocin results in decreased activity of CAT protein] (PMID 29233026)
- Pioglitazone affects the reaction [Carbon Tetrachloride results in increased expression of CCN2 mRNA] (PMID 16484506)
- Pioglitazone inhibits the reaction [2-Acetylaminofluorene inhibits the reaction [Diethylnitrosamine results in decreased expression of CDKN1A protein]] (PMID 17582756)
- Pioglitazone promotes the reaction [Diethylnitrosamine results in decreased expression of CDKN1A protein] (PMID 17582756)
- Pioglitazone inhibits the reaction [2-Acetylaminofluorene promotes the reaction [Diethylnitrosamine results in decreased expression of CDKN1B protein]] (PMID 17582756)
- Pioglitazone promotes the reaction [Diethylnitrosamine results in decreased expression of CDKN1B protein] (PMID 17582756)
- Pioglitazone inhibits the reaction [Endotoxins results in decreased expression of CYP3A2 protein] (PMID 15364003)
- Pioglitazone inhibits the reaction [[Ethanol co-treated with Lipopolysaccharides] results in increased expression of GOT1 protein] (PMID 15318101)
- Pioglitazone inhibits the reaction [[Ethanol co-treated with Lipopolysaccharides] results in increased expression of GPT protein] (PMID 15318101)
- Pioglitazone inhibits the reaction [[Streptozocin co-treated with Dietary Fats] results in increased activity of GPT protein] (PMID 27350165)
- [Pioglitazone co-treated with Alitretinoin] results in increased expression of GSTA2 protein (PMID 15150131)
- Pioglitazone inhibits the reaction [Diethylnitrosamine results in increased expression of GSTP1 protein] (PMID 15526359)
- Pioglitazone inhibits the reaction [Fructose promotes the reaction [Glucose binds to HBB protein]] (PMID 25679220)
- Pioglitazone inhibits the reaction [propionic acid results in decreased expression of IL10 protein] (PMID 31348919)
- Pioglitazone inhibits the reaction [Aldosterone results in increased expression of IL18 mRNA] (PMID 18660453)
- Fenofibrate promotes the reaction [Pioglitazone inhibits the reaction [Doxorubicin results in increased expression of IL1B protein]] (PMID 36988379)
- [naringin co-treated with Pioglitazone] inhibits the reaction [Quinolinic Acid results in increased expression of IL1B mRNA] (PMID 30130594)
- Pioglitazone inhibits the reaction [Doxorubicin results in increased expression of IL1B protein] (PMID 36988379)
- Pioglitazone inhibits the reaction [Fructose results in increased secretion of IL1B protein] (PMID 25679220)
- Pioglitazone inhibits the reaction [Quinolinic Acid results in increased expression of IL1B mRNA] (PMID 30130594)
- Pioglitazone promotes the reaction [Fenofibrate inhibits the reaction [Doxorubicin results in increased expression of IL1B protein]] (PMID 36988379)
- [naringin co-treated with Pioglitazone] inhibits the reaction [Quinolinic Acid results in increased expression of IL6 mRNA] (PMID 30130594)
- Pioglitazone inhibits the reaction [propionic acid results in increased expression of IL6 protein] (PMID 31348919)
- Pioglitazone inhibits the reaction [Quinolinic Acid results in increased expression of IL6 mRNA] (PMID 30130594)
- Pioglitazone inhibits the reaction [Streptozocin results in increased expression of IL6 protein] (PMID 29233026, 37044004)
- Pioglitazone inhibits the reaction [[Streptozocin co-treated with Dietary Fats] results in increased expression of INS1 protein] (PMID 27350165)
- Pioglitazone inhibits the reaction [Streptozocin results in increased expression of INS1 protein] (PMID 29233026, 37044004)
- LEPR gene mutant form results in increased susceptibility to Pioglitazone (PMID 29743445)
- Pioglitazone inhibits the reaction [Streptozocin results in increased expression of MAPK1 mRNA] (PMID 17063547)
- Pioglitazone inhibits the reaction [Streptozocin results in increased expression of MAPK1 protein] (PMID 17063547)
- Pioglitazone results in increased phosphorylation of and results in increased activity of MAPK1 protein (PMID 11687581)
- Pioglitazone results in increased phosphorylation of and results in increased activity of MAPK3 protein (PMID 11687581)
- Pioglitazone inhibits the reaction [Fructose results in increased phosphorylation of MAPK8 protein] (PMID 37186242)
- Pioglitazone inhibits the reaction [Fructose results in increased phosphorylation of MAPK9 protein] (PMID 37186242)
- Pioglitazone affects the reaction [Carbon Tetrachloride results in increased cleavage of MMP13 protein] (PMID 16484506)
- Pioglitazone inhibits the reaction [[Dietary Fats co-treated with Fructose] results in increased expression of NOS2 protein] (PMID 30343038)
- Pioglitazone inhibits the reaction [Endotoxins results in increased expression of NOS2 protein] (PMID 15364003)
- Pioglitazone inhibits the reaction [[Dietary Fats co-treated with Fructose] results in decreased expression of NOS3 protein] (PMID 30343038)
- Pioglitazone inhibits the reaction [Streptozocin results in increased expression of NOX4 mRNA] (PMID 16979161)
- Pioglitazone binds to and results in increased activity of PPARA protein (PMID 16751799)
- 2-chloro-5-nitrobenzanilide inhibits the reaction [Pioglitazone affects the expression of PPARG mRNA] (PMID 28744220)
- 2-chloro-5-nitrobenzanilide inhibits the reaction [Pioglitazone affects the expression of PPARG protein] (PMID 28744220)
- [naringin co-treated with Pioglitazone] inhibits the reaction [Quinolinic Acid results in decreased expression of PPARG mRNA] (PMID 30130594)
- Pioglitazone affects the reaction [Puromycin Aminonucleoside results in increased expression of PPARG protein] (PMID 16598202)
- Pioglitazone binds to and results in increased activity of PPARG protein (PMID 15150131, 16751799, 19403437)
- [Pioglitazone binds to and results in increased activity of PPARG protein] promotes the reaction [Dietary Fats results in increased abundance of Diglycerides] (PMID 19403437)
- [Pioglitazone binds to and results in increased activity of PPARG protein] promotes the reaction [Dietary Fats results in increased abundance of Phospholipids] (PMID 19403437)
- [Pioglitazone binds to and results in increased activity of PPARG protein] promotes the reaction [Dietary Fats results in increased abundance of Triglycerides] (PMID 19403437)
- Pioglitazone inhibits the reaction [Carbon Tetrachloride results in decreased expression of PPARG mRNA] (PMID 12055599)
- Pioglitazone inhibits the reaction [Cisplatin results in decreased expression of PPARG mRNA] (PMID 22989705)
- Pioglitazone inhibits the reaction [[Ethanol co-treated with Lipopolysaccharides] results in decreased expression of PPARG mRNA] (PMID 15318101)
- Pioglitazone inhibits the reaction [Fructose results in decreased activity of PPARG protein] (PMID 25679220)
- Pioglitazone inhibits the reaction [Quinolinic Acid results in decreased expression of PPARG mRNA] (PMID 30130594)
- Pioglitazone inhibits the reaction [[Streptozocin co-treated with Dietary Fats] results in decreased expression of PPARG mRNA] (PMID 27350165)
- Pioglitazone inhibits the reaction [Streptozocin results in decreased expression of PPARG protein] (PMID 37044004)
- [Pioglitazone results in increased activity of PPARG protein] which results in decreased abundance of Triglycerides (PMID 19439812)
- [Pioglitazone results in increased activity of PPARG protein] which results in increased abundance of Diglycerides (PMID 19439812)
- T 0070907 inhibits the reaction [Pioglitazone affects the expression of PPARG mRNA] (PMID 28744220)
- T 0070907 inhibits the reaction [Pioglitazone affects the expression of PPARG protein] (PMID 28744220)
- [Atorvastatin co-treated with Pioglitazone] results in increased expression of PTGS2 protein (PMID 16908763)
- 2-chloro-5-nitrobenzanilide inhibits the reaction [Pioglitazone affects the expression of RELA mRNA] (PMID 28744220)
- 2-chloro-5-nitrobenzanilide inhibits the reaction [Pioglitazone affects the expression of RELA protein] (PMID 28744220)
- Fenofibrate promotes the reaction [Pioglitazone inhibits the reaction [Doxorubicin results in increased expression of RELA protein]] (PMID 36988379)
- Pioglitazone inhibits the reaction [Aldosterone results in increased activity of RELA protein] (PMID 18660453)
- Pioglitazone inhibits the reaction [Doxorubicin results in increased expression of RELA protein] (PMID 36988379)
- Pioglitazone inhibits the reaction [Streptozocin results in increased expression of RELA mRNA] (PMID 37044004)
- Pioglitazone promotes the reaction [Fenofibrate inhibits the reaction [Doxorubicin results in increased expression of RELA protein]] (PMID 36988379)
- T 0070907 inhibits the reaction [Pioglitazone affects the expression of RELA mRNA] (PMID 28744220)
- T 0070907 inhibits the reaction [Pioglitazone affects the expression of RELA protein] (PMID 28744220)
- Pioglitazone inhibits the reaction [Puromycin Aminonucleoside results in increased expression of SERPINE1 mRNA] (PMID 16598202)
- Pioglitazone inhibits the reaction [[Streptozocin co-treated with Dietary Fats] results in decreased expression of SLC2A4 mRNA] (PMID 27350165)
- Pioglitazone inhibits the reaction [Streptozocin results in increased expression of SPP1 mRNA] (PMID 16979161)
- Pioglitazone inhibits the reaction [Streptozocin results in increased expression of SPP1 protein] (PMID 16979161)
- Pioglitazone affects the reaction [Carbon Tetrachloride results in increased expression of TGFB1 mRNA] (PMID 16484506)
- Pioglitazone inhibits the reaction [Carbon Tetrachloride results in increased expression of TGFB1 mRNA] (PMID 12055599)
- Pioglitazone inhibits the reaction [Dimethylnitrosamine results in increased expression of TGFB1 mRNA] (PMID 12055599)
- Pioglitazone inhibits the reaction [Streptozocin results in increased expression of THBS1 mRNA] (PMID 17063547)
- Pioglitazone inhibits the reaction [Streptozocin results in increased expression of THBS1 protein] (PMID 17063547)
- Pioglitazone affects the reaction [Carbon Tetrachloride results in increased expression of TIMP1 mRNA] (PMID 16484506)
- bisphenol A diglycidyl ether inhibits the reaction [Pioglitazone inhibits the reaction [Quinolinic Acid results in increased expression of TNF protein]] (PMID 20450929)
- Fenofibrate promotes the reaction [Pioglitazone inhibits the reaction [Doxorubicin results in increased expression of TNF protein]] (PMID 36988379)
- [naringin co-treated with Pioglitazone] inhibits the reaction [Quinolinic Acid results in increased expression of TNF mRNA] (PMID 30130594)
- Pioglitazone inhibits the reaction [Cisplatin results in increased expression of TNF mRNA] (PMID 22989705)
- Pioglitazone inhibits the reaction [[Dietary Fats co-treated with Fructose] results in increased expression of TNF protein] (PMID 30343038)
- Pioglitazone inhibits the reaction [Doxorubicin results in increased expression of TNF protein] (PMID 36988379)
- Pioglitazone inhibits the reaction [[Ethanol co-treated with Lipopolysaccharides] results in increased expression of TNF mRNA] (PMID 15318101)
- Pioglitazone inhibits the reaction [[Ethanol co-treated with Lipopolysaccharides] results in increased expression of TNF protein] (PMID 15318101)
- Pioglitazone inhibits the reaction [Fructose results in increased secretion of TNF protein] (PMID 25679220)
- Pioglitazone inhibits the reaction [propionic acid results in increased expression of TNF protein] (PMID 31348919)
- Pioglitazone inhibits the reaction [Quinolinic Acid results in increased expression of TNF mRNA] (PMID 30130594)
- Pioglitazone inhibits the reaction [Quinolinic Acid results in increased expression of TNF protein] (PMID 20450929)
- Pioglitazone inhibits the reaction [Streptozocin results in increased expression of TNF protein] (PMID 29233026, 37044004)
- Pioglitazone promotes the reaction [Fenofibrate inhibits the reaction [Doxorubicin results in increased expression of TNF protein]] (PMID 36988379)
- Pioglitazone inhibits the reaction [[Dietary Fats co-treated with Fructose] results in increased expression of VCAM1 protein] (PMID 30343038)
- Pioglitazone inhibits the reaction [Streptozocin results in increased expression of VCAM1 mRNA] (PMID 16979161)
- Pioglitazone inhibits the reaction [Dietary Fats results in increased expression of VEGFA mRNA] (PMID 26281317)

Effects on cell and tissue processes:
- Pioglitazone inhibits the reaction [[Streptozocin co-treated with Dietary Fats] results in increased alkaline phosphatase activity], in Liver (PMID 27350165)
